# glucose-1-phosphate phosphodismutase
EC 2.7.1.41
Class: Transferases > Transferring phosphorus-containing groups > Phosphotransferases with an alcohol group as acceptor
Systematic name: D-glucose-1-phosphate:D-glucose-1-phosphate 6-phosphotransferase

## Reaction
2 D-glucose 1-phosphate = D-glucose + D-glucose 1,6-bisphosphate

## Reactions in KEGG
2 D-Glucose 1-phosphate <=> alpha-D-Glucose 1,6-bisphosphate + D-Glucose (R00960)

## Substrates
D-glucose 1-phosphate

## Products
D-glucose; D-glucose 1,6-bisphosphate

## Pathways
Starch and sucrose metabolism (map00500)
Metabolic pathways (map01100)

## Orthologs
glucose-1-phosphate phosphodismutase (K05344)

## History
EC 2.7.1.41 created 1961

## References
LELOIR LF et al. The formation of glucose diphosphate by Escherichia coli. Arch Biochem 24:65-74 (1949) PMID:15400363
NAJJAR VA et al. Muscle glucose-1-phosphate transphosphorylase. J Biol Chem 222:89-96 (1956) PMID:13366982
